suv39h1a (ZFIN:ZDB-GENE-040801-111)
Organism: Danio rerio
Type: Gene Ontology causal activity model

Annotated activities:
- suv39h1a has histone H3K9 methyltransferase activity [PMID 16980612]
- suv39h1a acts causally upstream of or within exocrine pancreas development [PMID 16980612]
- suv39h1a acts in epigenetic regulation of gene expression [PMID 16980612]
- suv39h1a acts causally upstream of or within retina morphogenesis in camera-type eye [PMID 16980612]